RHEA:61040: (+)-vincadifformine + reduced [NADPH--hemoprotein reductase] + O2 = (+)-minovincinine + oxidized [NADPH--hemoprotein reductase] + H2O + H(+)

Left side:
- (+)-vincadifformine [(+)-vincadifformine(1+)]: CHEBI:142830; formula C21H27N2O2, charge 1; SMILES CC[C@@]12CCC[NH+]3CC[C@@]4(C(=C(C(=O)OC)C1)Nc1ccccc14)[C@H]32
- reduced [NADPH--hemoprotein reductase]: GENERIC:11964; reactive part FMNH2 (CHEBI:57618)
- O2 [dioxygen]: CHEBI:15379; formula O2, charge 0; SMILES O=O
Right side:
- (+)-minovincinine [(+)-minovincinine(1+)]: CHEBI:144371; formula C21H27N2O3, charge 1; SMILES COC(=O)C1=C2Nc3ccccc3[C@]23CC[NH+]2CCC[C@]([C@H](C)O)(C1)[C@@H]23
- oxidized [NADPH--hemoprotein reductase]: GENERIC:11965; reactive part FMN (CHEBI:58210)
- H2O [water]: CHEBI:15377; formula H2O, charge 0; SMILES O
- H(+) [hydron]: CHEBI:15378; formula H, charge 1; SMILES [H+]
Reaction SMILES (left to right): [H][C@@]12[NH+]3CCC[C@]1(CC)C/C(C(=O)OC)=C1/NC4=C(C=CC=C4)[C@]12CC3.CC1=C(C)C=C2C(=C1)NC1=C(NC(=O)NC1=O)N2C[C@H](O)[C@H](O)[C@H](O)COP(=O)([O-])[O-].O=O>>[H][C@@]12[NH+]3CCC[C@]1([C@H](C)O)C/C(C(=O)OC)=C1/NC4=C(C=CC=C4)[C@]12CC3.CC1=C(C)C=C2C(=C1)/N=C1/C(=O)[N-]C(=O)N=C1N2C[C@H](O)[C@H](O)[C@H](O)COP(=O)([O-])[O-].[H]O[H].[H+]
Status: approved, chemically balanced.

Enzymes curated in Swiss-Prot (1 proteins, 1 organisms):
- Catharanthus roseus (Madagascar periwinkle) (Vinca rosea): V19H, (+)-vincadifformine 19-hydroxylase (P0DO22; physiological direction left-to-right; experimental; PMID:31009114, PMID:35660549)

Literature: PMID:31009114
